# References for The Monensin (Monensin) Family (TC 2.B.2)

Eisenman, G., G. Szabo, S.G.A. McLaughlin, and S.M. Ciani. (1973). Molecular basis for the action of macrocyclic carriers on passive ionic translocation across lipid bilayer membranes. Bioenergetics 4: 93-148.
Hamidinia, S.A., O.I. Shimelis, B. Tan, W.L. Erdahl, C.J. Chapman, G.D. Renkes, R.W. Taylor, and D.R. Pfeiffer. (2002). Monensin mediates a rapid and selective transport of Pb2+. Possible application of monensin for the treatment of Pb2+ intoxication. J. Biol. Chem. 277: 38111-38120.
Harold, F.M., K.H. Altendorf, and H. Hirata. (1974). Probing membrane transport mechanisms with ionophores. Annals N.Y. Acad. Sci. 235: 149-160.
Hutchinson, C.R. (1999). Commentary. Microbial polyketide synthases: more and more prolific. Proc. Natl. Acad. Sci. USA. 96: 3336-3338.
Liu, H.B. and K.A. Reynolds. (1999). Role of crotonyl coenzyme a reductase in determining the ratio of polyketides monensin A and monensin B produced by Streptomyces cinnamonensis. J. Bacteriol. 181: 6806-6813.
Rajendran, V., H.S. Ilamathi, S. Dutt, T.S. Lakshminarayana, and P.C. Ghosh. (2018). Chemotherapeutic Potential of Monensin as an Anti-microbial Agent. Curr Top Med Chem 18: 1976-1986.